Type: phenotype
Organism: Homo sapiens

Curated causal relations that act on it:
- BLM (RecQ-like DNA helicase BLM) up-regulates [this phenotype] (indirect).
  Evidence (PMID 28912125; Homo sapiens): The BLM gene product, BLM, is a RECQ helicase that is involved in DNA replication and repair of DNA double-strand breaks by the homologous recombination (HR) pathway. During HR, BLM has both pro- and anti-recombinogenic activities, either of which may contribute to maintenance of genomic integrity.
- BRCA1 (Breast cancer type 1 susceptibility protein) up-regulates [this phenotype] (indirect).
  Evidence (PMID 15549093): The BRCA1 protein also contributes to cell-cycle arrest and DNA repair by homologous recombination
- BRCA1-C complex (complex: manganese(2+), zinc(2+), double-stranded DNA, RBBP8, MRE11/RAD50/NBS1, BRCA1-BARD1 complex) up-regulates [this phenotype] (indirect).
  Evidence (PMID 25400280): The BRCA1–C complex consisting of BRCA1, Mre11:Rad50:Nbs1 (collectively known as the MRN complex) and CtIP plays a role in DSB end resection, a process that also involves EXO1 and DNA2
- BRCC ubiquitin ligase complex (complex: BRCC3, BRCA2, RAD51, BABAM2, BRCA1-BARD1 complex) up-regulates [this phenotype] (indirect).
  Evidence (PMID 24832651): The exact function of the BRCC complex in HR is not entirely elucidated, but its E3 ligase activity may promote the mobilization and stabilization of the complex at broken chromatin sites were the complex can stabilize the formation of RAD51 filaments thus facilitating the repair process
- CHD2 (ATP-dependent chromatin remodeler CHD2) up-regulates [this phenotype] (indirect).
  Evidence (PMID 26895424; Mus musculus): We show in mouse cells that the cNHEJ-dependent fusion of chromosomes containing uncapped telomeres requires the activity of CHD2. Together, these findings argue that the chromatin response mediated by CHD2 is triggered by the presence of DSBs and promotes repair of these lesions by the canonical KU-dependent NHEJ pathway.
- CST complex (complex: CTC1, TEN1, STN1) up-regulates [this phenotype] (indirect).
  Evidence (PMID 37590191; Homo sapiens): It was demonstrated that the mammalian CST (CTC1-STN1-TEN1) complex, which was originally identified as a single-stranded DNA-binding trimeric protein complex essential for telomere maintenance, is required for survival in response to hydroxyurea (HU), which induces DNA replication fork stalling.Collectively, our results suggest that the CST complex is required for maintaining genomic stability in response to oxidative DNA damage, possibly through RAD51-dependent DNA repair/protection mechanisms.
- CUX2 (Homeobox protein cut-like 2) up-regulates [this phenotype] (indirect).
  Evidence (PMID 26221032; Mus musculus): Genetic inactivation in mouse embryo fibroblasts or CUX2 knockdown in HCC38 cells delayed DNA repair and increased DNA damage. These results demonstrate that CUX2 functions as an accessory factor that stimulates the repair of oxidative DNA damage
- DNA polymerase delta (complex: POLD1, POLD2, POLD3, POLD4) up-regulates [this phenotype] (indirect).
  Evidence (PMID 24035200): Analysis of the subcellular localization of Pol subunits in response to UV indicates that Pol delta3 is present at sites of DNA damage long before repair is complete, so that Pol delta3 is the form of Pol activity that is likely involved in gap filling reactions during DNA repair
- DNA polymerase epsilon (complex: POLE2, POLE, POLE4, POLE3) up-regulates [this phenotype] (indirect).
  Evidence (PMID 10801849; Homo sapiens): HeLa pol epsilon was initially purified as a soluble factor that restored repair synthesis to cytosol-depleted, UV-irradiated permeabilized human fibroblasts (11). By reconstituting the nucleotide excision repair (NER) process from purified proteins, Shivji et al. (12) further showed that mammalian pol epsilon was the most efficient enzyme in performing gap-filling DNA synthesis during NER.
- DNA polymerase gamma (complex: POLG, POLG2) up-regulates [this phenotype] (indirect).
  Evidence (PMID 19837034; Homo sapiens): DNA Pol gamma, in contrast to the many nuclear DNA polymerases (DNAPs) that have specialized functions, is solely responsible for DNA replication and repair in mitochondria.
- DNA-PK (complex: XRCC6, XRCC5, PRKDC) up-regulates [this phenotype] (indirect).
  Evidence (PMID 10854421; Homo sapiens): The DNA-dependent protein kinase (DNA-PK), consisting of Ku and the DNA-PK catalytic subunit (DNA-PKcs), and the DNA ligase IV-XRCC4 complex function together in the repair of DNA double-strand breaks by non-homologous end joining.
- ERCC4/ERCC1 (complex: ERCC1, ERCC4) up-regulates [this phenotype] (indirect).
  Evidence (PMID 10542278; in vitro): HMLH1 and hPMS2 function in postreplicative mismatch repair in the form of a heterodimer referred to as hMutLα. Tumors or cell lines lacking this factor display mutator phenotypes and microsatellite instability, and mutations in the hMLH1 andhPMS2 genes predispose to hereditary non-polyposis colon cancer. Recombinant hMutLα and hMutLβ, expressed in the baculovirus system, were tested for their activity in an in vitro mismatch repair assay.
- Lig4-Xrcc4 complex (complex: LIG4, XRCC4) up-regulates [this phenotype].
  Evidence (PMID 19837014; in vitro): The DNA ligase IV-Xrcc4 complex is responsible for the ligation of broken DNA ends in the non-homologous end-joining (NHEJ) pathway of DNA double strand break repair in mammals.
- MBD4 (Methyl-CpG-binding domain protein 4) up-regulates [this phenotype] (indirect).
  Evidence (PMID 23195996): The base excision repair DNA N-glycosylase MBD4 (also known as MED1), an interactor of the DNA mismatch repair protein MLH1, plays a central role in the maintenance of genomic stability of CpG sites by removing thymine and uracil from G:T and G:U mismatches, respectively.
- MCM8-MCM9 DNA helicase complex (complex: MCM8, MCM9) up-regulates [this phenotype].
  Evidence (PMID 30743181; Homo sapiens): A newly identified helicase complex that is emerging as an important mediator of DNA repair and guardian of genomic integrity is formed between the minichromosome maintenance (MCM) 8 and 9 proteins
- MLH1 (DNA mismatch repair protein Mlh1) up-regulates the activity of [this phenotype] (indirect).
  Evidence (PMID 9500552; Mus musculus): Germline mutations in the human MSH2, MLH1, PMS2 and PMS1 DNA mismatch repair (MMR) gene homologues appear to be responsible for most cases of hereditary non-polyposis colorectal cancer
- MLH1/PMS2 (complex: MLH1, PMS2) up-regulates the activity of [this phenotype] (indirect).
  Evidence (PMID 29175432; Mus musculus): MLH1 and PMS2 proteins form the MutLα heterodimer, which plays a major role in DNA mismatch repair (MMR) in humans
- MRE11/RAD50/NBS1 (complex: NBN, MRE11, RAD50) up-regulates [this phenotype] (indirect).
  Evidence (PMID 17713585): The mre11_rad50_nbs1 (mrn) complex is among the earliest respondents to dna double-strand breaks (dsbs). Current emerging structural and biological evidence suggests that MRN has 3 coupled critical roles in DSB sensing, stabilization, signaling, and effector scaffolding: (1) expeditious establishment of protein--nucleic acid tethering scaffolds for the recognition and stabilization of DSBs; (2) initiation of DSB sensing, cell-cycle checkpoint signaling cascades, and establishment of epigenetic marks via the ATM kinase; and (3) functional regulation of chromatin remodeling in the vicinity of a DSB.
- MSH2 (DNA mismatch repair protein Msh2) up-regulates the activity of [this phenotype] (indirect).
  Evidence (PMID 9500552; Mus musculus): Germline mutations in the human MSH2, MLH1, PMS2 and PMS1 DNA mismatch repair (MMR) gene homologues appear to be responsible for most cases of hereditary non-polyposis colorectal cancer
- NF90-NF45 (complex: ILF2, ILF3) up-regulates [this phenotype] (indirect).
  Evidence (PMID 21969602; Homo sapiens): The NF90/NF45 complex participates in DNA break repair via nonhomologous end joining
- NUCKS1 (Nuclear ubiquitous casein and cyclin-dependent kinase substrate 1) up-regulates [this phenotype] (indirect).
  Evidence (PMID 26323318; Homo sapiens): From these results, we can conclude that NUCKS1 plays a role in HR DNA repair, as does its paralog RAD51AP1. we have tested and uncovered a role for NUCKS1 in HR and in maintaining DNA replication integrity and genome stability.
- OGG1 (N-glycosylase/DNA lyase) up-regulates [this phenotype] (indirect).
  Evidence (PMID 26221032; Mus musculus): Cut repeats from the CUX1 protein were recently shown to stimulate 8-oxoguanine DNA glycosylase 1 (OGG1), an enzyme that removes oxidized purines from DNA and introduces a single strand break through its apurinic/apyrimidinic lyase activity to initiate base excision repair.
- PMS1 (PMS1 protein homolog 1) up-regulates the activity of [this phenotype] (indirect).
  Evidence (PMID 9500552; Mus musculus): Germline mutations in the human MSH2, MLH1, PMS2 and PMS1 DNA mismatch repair (MMR) gene homologues appear to be responsible for most cases of hereditary non-polyposis colorectal cancer
- PMS2 (Mismatch repair endonuclease PMS2) up-regulates the activity of [this phenotype] (indirect).
  Evidence (PMID 9500552; Mus musculus): Germline mutations in the human MSH2, MLH1, PMS2 and PMS1 DNA mismatch repair (MMR) gene homologues appear to be responsible for most cases of hereditary non-polyposis colorectal cancer
- POLH (DNA polymerase eta) up-regulates [this phenotype] (indirect).
  Evidence (PMID 21242293; Homo sapiens): In this study we show that, in human cells, polη becomes phosphorylated by ATR at Ser601 after UV irradiation. Phosphorylation requires physical interaction of polη with Rad18 but is independent of PCNA monoubiquitination. We show that UV-induced phosphorylation of polη is required for normal survival and postreplication repair and is involved in checkpoint control.
- RAD21 (Double-strand-break repair protein rad21 homolog) up-regulates the activity of [this phenotype] (indirect).
  Evidence (PMID 20711430; Mus musculus): Rad21-cohesin haploinsufficiency impedes DNA repair and enhances gastrointestinal radiosensitivity in mice
- RAD51 (DNA repair protein RAD51 homolog 1) up-regulates [this phenotype] (indirect).
  Evidence (PMID 27660832): Rad51 is a key component of homologous recombination (HR) to repair DNA double-strand breaks and it forms Rad51 recombinase filaments of broken single-stranded DNA to promote HR. In addition to its role in DNA repair and cell cycle progression, Rad51 contributes to the reprogramming process during the generation of induced pluripotent stem cells
- RAD51AP1 (RAD51-associated protein 1) up-regulates [this phenotype] (indirect).
  Evidence (PMID 17996711; Homo sapiens): Homologous recombination (HR) repairs chromosome damage and is indispensable for tumor suppression in humans. RAD51 mediates the DNA strand-pairing step in HR. RAD51 associated protein 1 (RAD51AP1) is a RAD51-interacting protein whose function has remained elusive. Biochemical and cytological results show that RAD51AP1 functions at a step subsequent to the assembly of the RAD51-ssDNA nucleoprotein filament. Purified RAD51AP1 binds both dsDNA and a D loop structure and, only when able to interact with RAD51, greatly stimulates the RAD51-mediated D loop reaction.
- RAD52 (DNA repair protein RAD52 homolog) up-regulates [this phenotype] (indirect).
  Evidence (PMID 27649245): Homologous recombination (HR) plays an important role in maintaining genomic integrity. It is responsible for repair of the most harmful DNA lesions, DNA double-strand breaks and inter-strand DNA cross-links. HR function is also essential for proper segregation of homologous chromosomes in meiosis, maintenance of telomeres, and resolving stalled replication forks. Defects in HR often lead to genetic diseases and cancer. Rad52 is one of the key HR proteins, which is evolutionarily conserved from yeast to humans  in mammals, Rad52 knockouts showed no significant DNA repair or recombination phenotype.  These new findings indicate an important backup role for Rad52, which complements the main HR mechanism in mammals.
- RECQL4 (ATP-dependent DNA helicase Q4) up-regulates the activity of [this phenotype] (indirect).
  Evidence (PMID 27287744; Homo sapiens): RECQL4 is important for genome stability and DNA damage repair.
- RNF168 (E3 ubiquitin-protein ligase RNF168) up-regulates [this phenotype] (indirect).
  Evidence (PMID 31225475; Homo sapiens): L3MBTL2 links RNF8 and RNF168 in the DNA double strand break response. The protein kinase ATM phosphorylates L3MBTL2, which recruits it to the DNA lesion by promoting the interaction between MDC1 and L3MBTL2. L3MBTL2 is subsequently ubiquitinated by RNF8, which acts as a docking site for RNF168, thereby recruiting the ubiquitin ligase to the damage site. RNF168, in turn, ubiquitinates H2A-type histones to amplify the DNA damage response and recruit downstream DNA repair proteins for proper DSB signaling.
- RNF8 (E3 ubiquitin-protein ligase RNF8) up-regulates [this phenotype] (indirect).
  Evidence (PMID 31225475; Homo sapiens): L3MBTL2 links RNF8 and RNF168 in the DNA double strand break response. The protein kinase ATM phosphorylates L3MBTL2, which recruits it to the DNA lesion by promoting the interaction between MDC1 and L3MBTL2. L3MBTL2 is subsequently ubiquitinated by RNF8, which acts as a docking site for RNF168, thereby recruiting the ubiquitin ligase to the damage site. RNF168, in turn, ubiquitinates H2A-type histones to amplify the DNA damage response and recruit downstream DNA repair proteins for proper DSB signaling.
- Ribonucleotide reductase (complex: RRM1, RRM2) up-regulates [this phenotype] (indirect).
  Evidence (PMID 14583450; Homo sapiens): Ribonucleotide reductase (RR) is responsible for the de novo conversion of the ribonucleoside diphosphates to deoxyribonucleoside diphosphates, which are essential for DNA synthesis and repair.RR consists of two subunits, hRRM1 and hRRM2.
- SMC5/6 (complex: SMC5, NSMCE1, NSMCE2, NSMCE3, SMC6, NSMCE4A) up-regulates [this phenotype] (indirect).
  Evidence (PMID 27427983; Homo sapiens): The SMC5/6 complex, consisting of SMC5, SMC6, and non-SMC elements NSMCE1–6, has key roles in the maintenance of chromosome integrity during mitotic proliferation, meiosis, and DNA repair and is critical for genome stability. In particular, the SMC5/6 complex is involved in resolving intermediates during recombination (5, 6) and other complex DNA structures, such as stalled replication forks
- TFIIH (complex: ERCC2, ERCC3, GTF2H1, GTF2H2, GTF2H3, GTF2H2C, GTF2H5, GTF2H4, CAK complex) up-regulates [this phenotype] (indirect).
  Evidence (PMID 30860024; Homo sapiens): Transcription factor IIH (TFIIH) is a heterodecameric protein complex critical for transcription initiation by RNA polymerase II and nucleotide excision DNA repair.
- UNG (Uracil-DNA glycosylase) up-regulates [this phenotype] (indirect).
  Evidence (PMID 27875297; Homo sapiens): Uracil N-glycosylase 2 (UNG2), the nuclear isoform of UNG, catalyzes the removal of uracil or 5-fluorouracil lesions that accumulate in DNA following treatment with the anticancer agents 5-fluorouracil and 5-fluorodeoxyuridine (floxuridine), a 5-fluorouracil metabolite. By repairing these DNA lesions before they can cause cell death, UNG2 promotes cancer cell survival and is therefore critically involved in tumor resistance to these agents.
- WRN (Bifunctional 3'-5' exonuclease/ATP-dependent helicase WRN) up-regulates the activity of [this phenotype] (indirect).
  Evidence (PMID 19652551; Homo sapiens): Our work provides the first demonstration of the major importance of WRN in repair of a specific class of DSB in human cells.
- XPA (DNA repair protein complementing XP-A cells) up-regulates the activity of [this phenotype] (indirect).
  Evidence (PMID 30327428; Homo sapiens): A coordinated repair process mediated by the xeroderma pigmentosum complementation group proteins (XPs), which include XPA through XPG. XPA is indispensable in this pathway and has reported functions in DNA damage verification, stabilization of repair intermediates and positioning of NER factors
- XRCC4 (DNA repair protein XRCC4) up-regulates [this phenotype] (indirect).
  Evidence (PMID 10854421; Homo sapiens): The DNA-dependent protein kinase (DNA-PK), consisting of Ku and the DNA-PK catalytic subunit (DNA-PKcs), and the DNA ligase IV-XRCC4 complex function together in the repair of DNA double-strand breaks by non-homologous end joining.
- BRCA1-A complex (complex: BRCC3, ABRAXAS1, UIMC1, BABAM1, BABAM2, BRCA1-BARD1 complex) down-regulates [this phenotype] (indirect).
  Evidence (PMID 25400280): Intriguingly, another BRCA1 complex, the BRCA1–A complex, which itself contains RAP80 along with MERIT40, BRCC36/45 and Abraxas, has been reported to inhibit DNA end resection, suggesting that, in some contexts, BRCA1 may function to limit and/or prevent over resection of DNA breaks.
- CGAS (Cyclic GMP-AMP synthase) down-regulates the activity of [this phenotype] (indirect).
  Evidence (PMID 31544964; Homo sapiens): Chromatin‐bound cGAS is an inhibitor of DNA repair and hence accelerates genome destabilization and cell death

Regulated entity: DNA_repair
Identifier: SIGNOR-PH57